Organism: Thermus aquaticus

Sub-pathway: L-leucine from 3-methyl-2-oxobutanoate
Step 3 of 4: 3-isopropylmalate dehydrogenase, gene leuB, UniProt P24098, EC 1.1.1.85
  (2R,3S)-3-isopropylmalate + NAD(+) = 4-methyl-2-oxopentanoate + CO2 + NADH [RHEA:32271]
  Cofactors: Mg(2+), Mn(2+)
  Location: Cytoplasm
  Function: Catalyzes the oxidation of 3-carboxy-2-hydroxy-4-methylpentanoate (3-isopropylmalate) to 3-carboxy-4-methyl-2-oxopentanoate. The product decarboxylates to 4-methyl-2 oxopentanoate.

Pathway: L-leucine biosynthesis (amino-acid biosynthesis) in Thermus aquaticus.
